ICI 164384
Gallus gallus, Comparative Toxicogenomics Database, MeSH C051781

ICI 164384 binds to protein:
- ESR1 (PMID 11162928)
